Pathway figure: The caspase-2 activation pathway
Paper: The role of caspase-2 in stress-induced apoptosis. Lisa Bouchier-Hayes. J Cell Mol Med. 2010 Jun;14(6a):1212-1224. PMC3828840, Fig 2
Candidate Homo sapiens genes, from OCR of the figure and alias matching: BID, PIDD1, BCL2L1, CRADD

Caption: The caspase-2 activation pathway. A schematic representation of the proposed mechanism for capase-2 activation by the PIDDosome. Inactive caspase-2 monomers are recruited to the PIDDosome in response to certain cellular stresses. This results in dimerization and activation of caspase-2. Caspase-2 cleaves and activates Bid to induce MOMP eventually resulting in activation of executioner caspases by caspase-9-mediated cleavage.
